Automatic matches of the figure's words to Mus musculus gene names (unchecked): Myc, Gls, Acc

Caption: Metabolically controlled apoptosis pathway of Myc. Myc activation (i) reduces ATP levels (ii), activating a cellular energy sensor, AMPK (iii). Active AMPK initiates energy-saving metabolism via AMPK-induced phosphorylation events that inhibit biosynthetic reactions [e.g., AMPK suppresses acetyl-CoA carboxylase (ACC) by phosphorylating Ser79, which reduces fatty acid synthesis]. AMPK also promotes glutamine use in the mitochondria and phosphorylates p53 at Ser15, increasing p53 levels. In healthy cells, p53 halts cell proliferation, which conserves energy. Oncogenic Myc prevents proliferation from slowing down, and AMPK-induced p53 phosphorylation continues to extend the p53 lifetime (iv), so p53 accumulates at the mitochondrial surface (v). High levels of p53 alter the interactions between p53 and mitochondrial apoptosis proteins Bak and Bcl-xL (vi), and Bak acquires an active open conformation. Activated Bak sensitizes mitochondria to triggers of apoptosis, inhibiting the expansion of oncogene-transformed cells. Dashed arrows indicate concentration changes; phosphorylation events are denoted with a circled p. GLS, glutaminase.
Paper: Myc-induced AMPK-phospho p53 pathway activates Bak to sensitize mitochondrial apoptosis. Anni I. Nieminen, et al. Proc Natl Acad Sci U S A. 2013 May 14;110(20):E1839-E1848. PMC3657814, F1
Pathway figure: Metabolically controlled apoptosis pathway of Myc
